Organism: Homo sapiens
Source: Lambert2018, binding domain

Members (56):
BBX, CCDC124, CHD3, CHD4, CIC, HBP1, HMG20A, HMG20B, HMGB1, HMGB2, HMGB3, HMGB4, HMGN1, HMGN3, HMGXB3, HMGXB4, KMT2C, KMT2D, LEF1, MAEL, NSD2, PBRM1, PMS1, SMARCE1, SOX1, SOX10, SOX11, SOX12, SOX13, SOX14, SOX15, SOX17, SOX18, SOX2, SOX21, SOX3, SOX30, SOX4, SOX5, SOX6, SOX7, SOX8, SOX9, SRY, SSRP1, TCF7, TCF7L1, TCF7L2, TFAM, TOX
TOX2, TOX3, TOX4, UBTF, UBTFL1, WDHD1

Category: HMG/Sox